Transport systems of one family in the Transporter Classification Database ().

Protein: QHR75627.1

Protein: YP_009854347.1

Protein: WP_105461761.1

Protein: QIN94817.1

Name of this entry: Family 1.M.22 (TC 1.M.22).